Niddamycin biosynthetic gene cluster (DoBISCUIT)

Organism: Streptomyces caelestis; strain NRRL 2821

Genes, in cluster order
- nidi (Nidda_00010, AF016585 396-1, -): putative cytochrome P450(fragment). 3.3 modification reduction
- nidA1 (Nidda_00020, AF016585 627-13649, +): polyketide synthase. 1.1 PKS
  note: orf1
  modules and substrates: 0 malonyl-CoA; 1 malonyl-CoA; 2 malonyl-CoA
  domain order (lower case is inactive): KSQ - AT - ACP - KS - AT - KR - ACP - KS - AT - DH - KR - ACP
  PMID 9393718: Identification and characterization of the niddamycin polyketide synthase genes from Streptomyces caelestis. (J Bacteriol. , 1997) Curator's comment: ORF1(nidA1): PKS(loading domain, module 1 and 2) LMのKS domainはactive site C→Qなのでinactive.(本文commentではこうなっているが、KSQ domainはstarter unitを産生するためにmalonyl-ACP decarboxylaseとして働くとされている。)
- nidA2 (Nidda_00030, AF016585 13693-19212, +): polyketide synthase. 1.1 PKS
  note: orf2
  modules and substrates: 3 malonyl-CoA
  domain order (lower case is inactive): KS - AT - DH - KR - ACP
  PMID 9393718: Identification and characterization of the niddamycin polyketide synthase genes from Streptomyces caelestis. (J Bacteriol. , 1997) Curator's comment: ORF2(nidA2): PKS(module 3) module 3 disruptionでniddamaycin産生できなくなる。
- nidA3 (Nidda_00040, AF016585 19269-30233, +): polyketide synthase. 1.1 PKS
  note: orf3
  modules and substrates: 4 methylmalonyl-CoA; 5 ethylmalonyl-CoA
  domain order (lower case is inactive): KS - AT - kr - ACP - KS - AT - DH - ER - KR - ACP
  PMID 9393718: Identification and characterization of the niddamycin polyketide synthase genes from Streptomyces caelestis. (J Bacteriol. , 1997) Curator's comment: ORF3(nidA3): PKS(modules 4 and 5)
- nidA4 (Nidda_00050, AF016585 30294-35003, +): polyketide synthase. 1.1 PKS
  note: orf4
  modules and substrates: 6 hydroxylmalonyl-CoA or methoxymalonyl-ACP
  domain order (lower case is inactive): KS - AT - KR - ACP
  PMID 9393718: Identification and characterization of the niddamycin polyketide synthase genes from Streptomyces caelestis. (J Bacteriol. , 1997) Curator's comment: ORF4(nidA4): PKS(module 6)
- nidA5 (Nidda_00060, AF016585 35000-40639, +): polyketide synthase. 1.1 PKS
  note: orf5
  modules and substrates: 7 malonyl-CoA
  domain order (lower case is inactive): KS - AT - KR - ACP - TE
  PMID 9393718: Identification and characterization of the niddamycin polyketide synthase genes from Streptomyces caelestis. (J Bacteriol. , 1997) Curator's comment: ORF5(nidA5): PKS(module7, TE)
- Nidda_00070 (AF016585 40626-41097, +): putative methyltransferase(fragment). 3.2 modification methylation

PKS Type: TypeI modular
Starter Unit: malonyl-CoA
Chain Length: 8
Sugar Unit: mycaminose, mycarose
Classification: Macrolide
Activity: Antibacterial
Composition: C39H63NO14, Niddamycin

References
Identification and characterization of the niddamycin polyketide synthase genes from Streptomyces caelestis. Kakavas SJ, Katz L, Stassi D. J Bacteriol. 179 (1997) 7515-22, PMID 9393718